Relations of Homo sapiens VWA1 in Comparative Toxicogenomics Database, through Pathway Commons

VWA1 is affected by 2,3,7,8-tetrachlorodibenzodioxine [PMID 20106945, 21632981, 22298810, 34747641]; Arsenic [PMID 25304211]; Mercury [PMID 16823088]; N(alpha)-methyl-L-tryptophan [PMID 31054353]; Resveratrol [PMID 23557933]; S-(1,2-dichlorovinyl)-L-cysteine [PMID 35811015]; acetylsalicylic acid [PMID 15456535]; benzo[a]pyrene [PMID 27901495]; bisphenol A [PMID 30903817, 31601247]; calcitriol [PMID 26485663]; cisplatin [PMID 27392435]; copper(II) sulfate [PMID 19549813]; doxorubicin [PMID 29803840]; ethylparaben [PMID 37690743]; lipopolysaccharide [PMID 35811015]; menadione [PMID 20044591]; paracetamol [PMID 29067470]; rifampicin [PMID 24552687]; silicon dioxide [PMID 25895662]; sodium arsenite [PMID 29301061, 29361514]; testosterone [PMID 33359661]; valproic acid [PMID 29154799].